Regulator: SSK1
Species: Saccharomyces cerevisiae S288C
Database: Saccharomyces Genome Database
Regulator gene: YLR006C, mitogen-activated protein kinase kinase kinase SSK1

Activated targets (1):
- HOG1 (YLR113W), mitogen-activated protein kinase HOG1: green fluorescent protein immunolocalization, cellular response to heat; Western blot, cellular response to heat
